Cell cycle in stem cell proliferation, pluripotency and differentiation
The cell cycle in stem cell proliferation, pluripotency and differentiation. Lijun Liu, et al. Nat Cell Biol. ;21(9):1060-1067. PMC7065707, F4

A decrease of CDK activity during neurogenic divisions enables the transactivation of proneural genes by a truncated form of Sox2 and Ngn2. Ngn2, in turn, inhibits the expression of G1 cyclins. A cell cycle inhibitor p27Kip1 stabilizes Ngn2, whereas p57Kip2 interacts with pro-neural factor Mash1 and represses its transcriptional activity. Rbl1 modulates the Notch pathway and affects the expression of its target genes. Abbreviations: NSC: neural stem cell.

Text mining of the figure suggests these Homo sapiens genes: CCNE2, CCND1, SOX2, RBL1, HES1
